Level of organisation: Organ
Organ: ear
Component: process sensory perception of sound (GO:0007605), action decreased
Upstream events: altered, inner ear development
Downstream events: Increased Mortality
Taxa (evidence): Vertebrates, Invertebrates

Name: Reduced, Hearing
Key event 1008, AOP-Wiki

Part of:
- GSK3beta inactivation leading to increased mortality via defects in developing inner ear (AOP 410, as key event)

How it works:
Hearing refers to the ability to perceive sound vibrations propagated as pressure changes through a medium such as air or water. Reduced hearing in the context of this key event can refer to reduction in the perceived volume of a sound relative to the amplitude of sound waves. Reduced hearing may also refer to a reduced range of frequencies that can be perceived.

How it is measured or detected:
Hearing is generally measured behaviorally or electrophysiologically.
- Common behavioral tests involve transmission of pure tones of defined amplitude and frequency using and audiometer or PC and using a behavioral response (e.g., clicking a button; startle response) to determine whether the tone is perceived.
Electrophysiological tests:
- Auditory brainstem response (ABR): Uses electrodes placed on the head to detect auditory evoked potentials from background electrical activity in the brain.
Hearing tests in Fish:
- Through the mid-late 1980s conditioning and behavioral tests were most commonly employed in testing fish hearing. Methods reviewed by Fay (1988)
- A high throughput behavioral test for detecting auditory response in fish has been described (Bang et al. 2002).
- Invasive electrophysiological methods involving surgical insertion of electrodes into the auditory nerves have been employed.
- Non-invasive recording of Auditory Evoked Potentials (AEPs; synonymous with ABRs) are now the most common approach for measuring hearing in fish. AEPs can be recorded via electrodes attached cutaneously to the head (see review by Ladich and Fay, 2013).

Taxonomic applicability:
- A sense of hearing is known to exist in a wide range of vertebrates and invertebrates, although the organs and structures involved vary widely.

References:
- Fay RR (1988) Hearing in vertebrates: a psychophysics databook. Hill-Fay Associates, Winnetka, Ill
- Ladich F, Fay RR. Auditory evoked potential audiometry in fish. Reviews in Fish Biology and Fisheries. 2013;23(3):317-364. doi:10.1007/s11160-012-9297-z.
- Bang PI, Yelick PC, Malicki JJ, Sewell WF. High-throughput behavioral screening method for detecting auditory response defects in zebrafish. J Neurosci Methods. 2002 Aug 30;118(2):177-87. PubMed PMID: 12204308.